RIPK1: pathway-derived functional interactions
Reactome functional interaction network. Organism: Homo sapiens.

- RIPK1 acts on [activation, catalysis, inhibition, same complex, same reaction, shared input] BIRC2, BIRC3, RIPK3.
- RIPK1 acts on [activation, same complex, shared input] CASP2, STUB1.
- RIPK1 acts on [activation] BID, MAP2K3, MAP2K7, MAP3K1, MAP3K14, MAP4K4, MAPK14, NFKB1, OGT, RACK1, RELA, SMPD1, SMPD3.
- RIPK1 acts on [catalysis] PIK3CA, PIK3CB, PIK3CG, PRKCA, PRKCB, PRKCD, PRKCE, PRKCG, PRKCH.
- RIPK1 acts on and is acted on by [activation, catalysis, same complex, same reaction, shared input] SPATA2, TNF, TNFRSF1A, TRADD, TRAF2.
- RIPK1 acts on and is acted on by [catalysis, same complex, same reaction, shared input] RBCK1, RNF31, SHARPIN.
- RIPK1 acts on and is inhibited (-) by [activation, inhibition, same complex, shared input] OPTN.
- RIPK1 is acted on by [activation, inhibition, same complex, same reaction, shared input] FADD.
- RIPK1 is acted on by [activation, same complex, shared input] CLIP3, TRAF1.
- RIPK1 is acted on by [activation] CAV1, RFFL.
- RIPK1 is acted on by [catalysis, inhibition, same complex, shared input] RPS27A, UBA52, UBB, UBC.
- RIPK1 is acted on by [catalysis, same complex, shared input] TAX1BP1, UBE2D1, UBE2D3.
- RIPK1 is acted on by [catalysis] LTB, MAPKAPK2, UBE2D2, ULK1.
- RIPK1 is functionally linked, without direction, to [activation, catalysis, inhibition, same complex, same reaction, shared input] CASP8, CYLD.
- RIPK1 is functionally linked, without direction, to [activation, catalysis, inhibition, same complex, shared input] TNFAIP3.
- RIPK1 is functionally linked, without direction, to [activation, inhibition, same complex, shared input] CHUK, IKBKB, IKBKG.
- RIPK1 is functionally linked, without direction, to [catalysis, inhibition, shared input] UBE2L3.
- RIPK1 is functionally linked, without direction, to [same complex, same reaction, shared input] FAS, FASLG, IKBKE, MAP3K5, MIB2, TBK1, TLR3, TNFRSF10A, TNFRSF10B, TNFSF10, ZBP1.
- RIPK1 is functionally linked, without direction, to [same complex, shared input] CASP10, CRADD, IFIH1, MADD, MAP3K3, MAP3K7, MAVS, PELI1, PRKCI, PRKCZ, RIGI, RNF135, SQSTM1, TAB1, TAB2, TAB3, TRIM25, TRIM4.
- RIPK1 is functionally linked, without direction, to [same complex] PIDD1, USP21.
- RIPK1 is functionally linked, without direction, to [same reaction] CTSD, DAXX, NSMAF.
- RIPK1 is functionally linked, without direction, to [shared input] BAG4, STAT1, TNFRSF1B.
- RIPK1 is inhibited by (-) [inhibition, same complex, same reaction, shared input] CFLAR, TICAM1.
- RIPK1 is inhibited by (-) [inhibition, same complex, shared input] CD14, LY96, TICAM2, TLR4.
- RIPK1 is inhibited by (-) [inhibition] SARM1.